MRPL11
Organism: Homo sapiens
Identifier: Q9Y3B7
Protein name: Large ribosomal subunit protein uL11m

Regulation collected from pathway and interaction resources:
- Signalling regulators without a cited paper, each inhibits MRPL11: DUSP1 [Wang]
- FOXP3 (Forkhead box protein P3) regulates transcription of MRPL11 [HTRIdb; PMID 20554955]
- Binding partners, no direction known: FSD2 [HuRI, IntAct; PMID 25416956, 32296183]; MRPL54 [HINT, HuRI; PMID 28892042, 30962385, 32737313, 32812867, 33243891, 33602856, 33910005, 34127662, 34135318, 34135319, 34135320, 34315873, 34609277, 35676484, 37141370, 37503168, 38042949]; MTUS2 [HuRI, IntAct; PMID 27107012, 32296183]; PNMA1 [HuRI, IntAct; PMID 25416956, 32296183]; TAX1BP1 [HuRI, IntAct; PMID 25416956, 32296183]

Intercellular roles and location: intracellular